Curated chemical-gene interactions, Comparative Toxicogenomics Database
Organism: organism not stated

Interactions in context:
- the compound promotes the reaction [Guanosine Diphosphate binds to GNAS protein] (PMID 15546818)

Compound: tetrafluoroaluminate (MeSH C050992)
